ModelSEED biochemistry: compounds

LIP (cpd16229): reaction: 18.9 Phosphatidylglycerol + 4 Glcbeta1->3acyl2Gro + 42.5 Cardiolipin + 30.3 Diglucosyl-diacylglycerol + 4.3 lysophosphatidylglycerol <=> 100 LIP (rxn11298)
LTA (cpd16230): reaction: Diglucosyl-diacylglycerol + D-alanyl-D-galactosyl-poly(glycerol phosphate) <=> H2O + LTA (rxn11315)
PG (cpd16231): reaction: D-Aspartate + N-acetylmuramoyl-(N-acetyl-D-glucosamine)-L-alanyl-D-glutamyl-L-lysyl-D-alanyl-D-alanine-diphosphoundecaprenol <=> L-Alanine + Bactoprenyl diphosphate + PG (rxn11312)
POLYS (cpd16232): reaction: 5.5 UDP-glucose + UDP-galactose + 5.6 dTDP-rhamnose <=> 6.5 UDP + 5.6 dTDP + POLYS (rxn11301)
C3a anaphylatoxin (cpd16276): KEGG C02002
Kaempferol 3-O-beta-D-glucosylgalactoside (cpd16278): formula C27H29O16, charge -1, mass 610.0; SMILES O=c1c(O[C@@H]2O[C@H](CO)[C@H](O)[C@H](O)[C@H]2O[C@@H]2O[C@H](CO)[C@@H](O)[C@H](O)[C@H]2O)c(-c2ccc(O)cc2)oc2cc([O-])cc(O)c12; InChIKey LKZDFKLGDGSGEO-PABQPRPFSA-M; synonyms kaempferol 3-O-(2"-O-D-glucopyranosyl)-beta-D-galactopyranoside; panasenoide; KEGG C16490; MetaCyc CPD-15105; reaction: UDP-glucose + Trifolin <=> UDP + H+ + Kaempferol 3-O-beta-D-glucosylgalactoside (rxn11514)
Isovitexin 2''-O-arabinoside (cpd16279): formula C26H26O14, charge -2, mass 0.0; SMILES O=c1cc(-c2ccc(O)cc2)oc2cc([O-])c([C@@H]3O[C@H](CO)[C@@H](O)[C@H](O)[C@H]3O[C@@H]3OC[C@H](O)[C@H](O)[C@H]3O)c([O-])c12; InChIKey ACRIYYKEWCXQOS-XAYOXWHSSA-L; KEGG C16491; reaction: Isovitexin => Isovitexin 2''-O-arabinoside (rxn11512)
26-Hydroxyecdysone (cpd16287): formula C27H44O7, charge 0, mass 480.0; SMILES C[C@H]([C@H](O)CCC(C)(O)CO)[C@H]1CC[C@@]2(O)C3=CC(=O)[C@@H]4C[C@@H](O)[C@@H](O)C[C@]4(C)[C@H]3CC[C@]12C; InChIKey CHEZKCVMQIAGLX-PBUSDRRUSA-N; KEGG C16499; reaction: Ecdysone => 26-Hydroxyecdysone (rxn11528)
20,26-Dihydroxyecdysone (cpd16288): formula C27H44O8, charge 0, mass 496.0; SMILES CC(O)(CO)CC[C@@H](O)C(C)(O)[C@H]1CC[C@@]2(O)C3=CC(=O)[C@@H]4C[C@@H](O)[C@@H](O)C[C@]4(C)[C@H]3CC[C@]12C; InChIKey RRCGNPRHZQPOOT-FFBSXHGNSA-N; KEGG C16500; reaction: 20-Hydroxyecdysone => 20,26-Dihydroxyecdysone (rxn11529)
(10S)-Juvenile hormone III diol phosphate (cpd16295): formula C16H27O7P, charge -2, mass 363.0; SMILES COC(=O)/C=C(\C)CC/C=C(\C)CC[C@H](OP(=O)([O-])[O-])C(C)(C)O; InChIKey JDMJTZPURCXYDX-RATZTOCSSA-L; KEGG C16507; reaction: ATP + (10S)-Juvenile hormone III diol <=> ADP + H+ + (10S)-Juvenile hormone III diol phosphate (rxn11540)
12-trans-Hydroxy juvenile hormone III (cpd16296): formula C16H26O4, charge 0, mass 282.0; SMILES COC(=O)/C=C(\C)CC/C=C(\C)CC[C@H]1O[C@]1(C)CO; InChIKey SQVPMPJSJJNPOS-TWAVMNLWSA-N; KEGG C16508; reaction: Juvenile hormone III => 12-trans-Hydroxy juvenile hormone III (rxn11541)
C5a anaphylatoxin (cpd16298): KEGG C16510
L-Homocysteic acid (cpd16299): formula C4H8NO5S, charge -1, mass 182.0; SMILES [NH3+][C@@H](CCS(=O)(=O)[O-])C(=O)[O-]; InChIKey VBOQYPQEPHKASR-VKHMYHEASA-M; synonyms (2S)-2-Amino-4-sulfobutanoic acid; L-2-amino-4-sulfobutyric acid; L-homocysteate; homocysteate; KEGG C16511; MetaCyc L-HOMOCYSTEATE
Beta-amyloid protein 40 (cpd16302): KEGG C16514
Beta-amyloid protein 42 (cpd16303): KEGG C16515
Glucomannan longer by one mannose unit (cpd16304): formula C30H52O26, charge 0, mass 828.0; KEGG C02101; reaction: GDP-mannose + Glucomannan <=> GDP + H+ + Glucomannan longer by one mannose unit (rxn11575)
Phosphomannan (cpd16305): formula C42H72O39P, charge -1, mass 1231.0; synonyms Phosphomannan backbone; KEGG C02347; reaction: GDP-mannose + Phosphomannan <=> H+ + GMP + Phosphomannan mannosephosphate (rxn11581)
N-(Acetyloxy)benzenamine (cpd16306): formula C8H9NO2, charge 0, mass 151.0; SMILES CC(=O)ONc1ccccc1; InChIKey BJKZXRGDVGYJTP-UHFFFAOYSA-N; KEGG C02709; reaction: Acetyl-CoA + N-Hydroxyarylamine => CoA + N-(Acetyloxy)benzenamine (rxn11588)
5-D-Glutamyl-D-glutamyl-peptide (cpd16308): formula C10H15N3O6R, charge -1, mass 151.0; SMILES *NC(=O)CC[C@@H](NC(=O)CC[C@@H]([NH3+])C(=O)[O-])C(=O)[O-]; synonyms a 5-D-glutamyl-D-glutamyl-peptide; a gamma-D-glutamyl-D-glutamyl-peptide; gamma-D-Glutamyl-D-glutamyl-peptide; KEGG C03933; MetaCyc 5-D-GLUTAMYL-D-GLUTAMYL-PEPTIDE; reaction: D-Glutamine + D-Glutamyl-peptide <=> NH3 + 5-D-Glutamyl-D-glutamyl-peptide (rxn11586)
5-Hydroxybenzimidazolylcob(I)amide (cpd16309): formula C60H85CoN13O15P, charge 0, mass 1317.0; reaction: 2 H+ + Methanol + 5-Hydroxybenzimidazolylcob(I)amide <=> H2O + Co-Methyl-Co-5-hydroxybenzimidazolylcobamide (rxn11601)
Flavonol 3-O-rutinoside (cpd16310): formula C27H30O12, charge 0, mass 546.0; SMILES C[C@@H]1O[C@@H](OC[C@H]2O[C@@H](Oc3c(-c4ccccc4)oc4ccccc4c3=O)[C@H](O)[C@@H](O)[C@@H]2O)[C@H](O)[C@H](O)[C@H]1O; InChIKey FFIUTTCXMBJITR-WZQYKBDNSA-N; synonyms Flavonol 3-O-[alpha-L-rhamnosyl-(1->6)-beta-D-glucoside]; KEGG C04194; reaction: UDP-L-rhamnose + Flavonol 3-O-D-glucoside <=> UDP + H+ + Flavonol 3-O-rutinoside (rxn11579)
N-Benzoyl-4-methoxyanthranilate (cpd16311): formula C15H12NO4, charge -1, mass 270.0; reaction: S-Adenosyl-L-methionine + N-Benzoyl-4-hydroxyanthranilate <=> S-Adenosyl-homocysteine + H+ + N-Benzoyl-4-methoxyanthranilate (rxn11606)
Co-Methyl-Co-5-hydroxybenzimidazolylcobamide (cpd16312): formula C61H89CoN13O15P, charge 2, mass 1332.0; SMILES [CH3][Co+][N]1/C2=C(/C)C3=[NH+]/C(=C\C4=[NH+]/C(=C(/C)C5=N[C@@](C)(C1[C@H](CC(N)=O)[C@@]2(C)CCC(=O)NCC(C)OP(=O)([O-])O[C@H]1[C@@H](O)[C@@H](n2cnc6cc(O)ccc62)O[C@@H]1CO)[C@@](C)(CC(N)=O)[C@@H]5CCC(N)=O)[C@@](C)(CC(N)=O)[C@@H]4CCC(N)=O)C(C)(C)[C@@H]3CCC(N)=O; InChIKey VPKSATWUTVJDMY-WJVMIFTRSA-M; synonyms Co-Methyl-5-hydroxybenzimidazolylcobamide; KEGG C04665; reaction: 2 H+ + Methanol + 5-Hydroxybenzimidazolylcob(I)amide <=> H2O + Co-Methyl-Co-5-hydroxybenzimidazolylcobamide (rxn11601)
Variant-surface-glycoprotein 1,2-dimyristyl-sn-phosphatidylinositol (cpd16313): formula C91H162N4O54PR2, charge 1, mass 1317.0; synonyms Variant-surface-glycoprotein 1,2-ditetradecanoyl-sn-phosphatidylinositol; KEGG C04848; reaction: Variant-surface-glycoprotein 1,2-dimyristyl-sn-phosphatidylinositol <=> Soluble variant-surface-glycoprotein + 1,2-Dimyristyl-sn-glycerol (rxn11607)
LPP (cpd16314): formula C10H17O7P2, charge -3, mass 312.0; SMILES C=CC(C)(CCC=C(C)C)OP(=O)([O-])OP(=O)([O-])[O-]; InChIKey UOJPTUWXHXNLDB-UHFFFAOYSA-K; synonyms Linalyl diphosphate; KEGG C05308
3-Seleninoalanine (cpd16318): formula C3H6NO4Se, charge -1, mass 200.0; SMILES [NH3+][C@@H](C[Se](=O)[O-])C(=O)[O-]; InChIKey CNQFMZMZJWKKEH-REOHCLBHSA-M; synonyms Selenocysteine seleninate; Selenocysteine seleninic acid; KEGG C05705; reaction: Selenocysteine => 3-Seleninoalanine (rxn11634)
4,5-Dihydro-5,5-dimethyl-4-(3-oxobutyl)furan-2(3H)-one (cpd16321): formula C10H16O3, charge 0, mass 184.0; SMILES CC(=O)CCC1CC(=O)OC1(C)C; InChIKey AWQSAIIDOMEEOD-UHFFFAOYSA-N; synonyms (R)-5,5-dimethyl-4-(3'-oxobutyl)-4,5-dihydrofuran-2(3H)-one; KEGG C06066; MetaCyc CPD-789; reaction: 1,6,6-Trimethyl-2,7-dioxabicyclo[3.2.2]nonan-3-one => 4,5-Dihydro-5,5-dimethyl-4-(3-oxobutyl)furan-2(3H)-one (rxn11611)
Dehydro-D-arabinono-1,4-lactone (cpd16322): formula C5H5O5, charge -1, mass 145.0; SMILES O=C1O[C@H](CO)C([O-])=C1O; InChIKey ZZZCUOFIHGPKAK-UWTATZPHSA-M; synonyms (5R)-3,4-Dihydroxy-5-(hydroxymethyl)furan-2(5H)-one; (5R)-3,4-dihydroxy-5-(hydroxymethyl)furan-2(5H)-one; D-erythro-ascorbate; D-erythro-ascorbic acid; KEGG C06316; MetaCyc CPD-1789; reaction: O2 + D-Arabinono-1,4-lactone => H2O2 + H+ + Dehydro-D-arabinono-1,4-lactone (rxn11561)
Atovaquone (cpd16323): formula C22H18ClO3, charge -1, mass 365.0; SMILES O=C1C([O-])=C([C@H]2CC[C@H](c3ccc(Cl)cc3)CC2)C(=O)c2ccccc21; InChIKey KUCQYCKVKVOKAY-CTYIDZIISA-M; synonyms Acuvel; Mepron; Wellvone; KEGG C06835
Loracarbef monohydrate (cpd16328): formula C16H18ClN3O5, charge 0, mass 348.0; SMILES O.[NH3+][C@@H](C(=O)N[C@@H]1C(=O)N2C(C(=O)[O-])=C(Cl)CC[C@H]12)c1ccccc1; InChIKey GPYKKBAAPVOCIW-HSASPSRMSA-N; KEGG C08109
13,16-Docosadienoic acid (cpd16347): formula C22H39O2, charge -1, mass 335.0; SMILES CCCCC/C=C\C/C=C\CCCCCCCCCCCC(=O)[O-]; InChIKey HVGRZDASOHMCSK-HZJYTTRNSA-M; synonyms (13Z,16Z)-Docosa-13,16-dienoic acid; (13Z,16Z)-docosa-13,16-dienoate; (13Z,16Z)-docosadienoate; (13Z,16Z)-docosadienoic acid; KEGG C16533; MetaCyc CPD-21827; reaction: H2O + (13Z,16Z)-Docosadi-13,16-enoyl-CoA => CoA + H+ + 13,16-Docosadienoic acid (rxn11801)
13,16,19-Docosatrienoic acid (cpd16348): formula C22H37O2, charge -1, mass 333.0; SMILES CC/C=C/C/C=C/C/C=C/CCCCCCCCCCCC(=O)[O-]; InChIKey WBBQTNCISCKUMU-IUQGRGSQSA-M; synonyms (13E,16E,19E)-Docosa-13,16,19-trienoic acid; KEGG C16534
Nonadecylic acid (cpd16349): formula C19H37O2, charge -1, mass 297.0; SMILES CCCCCCCCCCCCCCCCCCC(=O)[O-]; InChIKey ISYWECDDZWTKFF-UHFFFAOYSA-M; synonyms Nonadecanoic acid; nonadecanoate; nonadecanoic acid; KEGG C16535; MetaCyc CPD-18572; ChEBI 78796; reaction: ATP + CoA + Nonadecylic acid <=> PPi + AMP + nonadecanoyl-CoA (rxn51854)
9E-Heptadecenoic acid (cpd16350): formula C17H31O2, charge -1, mass 267.0; SMILES CCCCCCC/C=C/CCCCCCCC(=O)[O-]; InChIKey QSBYPNXLFMSGKH-CMDGGOBGSA-M; synonyms (E)-Heptadec-9-enoic acid; KEGG C16536
APC (cpd16356): formula C33H38N4O8, charge 0, mass 618.0; SMILES CCc1c2c(nc3ccc(OC(=O)N4CCC([NH2+]CCCCC(=O)[O-])CC4)cc13)-c1cc3c(c(=O)n1C2)COC(=O)[C@]3(O)CC; InChIKey BSVVZICJFYZDJJ-XIFFEERXSA-N; KEGG C16542; reaction: Irinotecan => APC (rxn11784)
alpha-Hydroxytamoxifen (cpd16358): formula C26H30NO2, charge 1, mass 388.0; SMILES CC(O)/C(=C(\c1ccccc1)c1ccc(OCC[NH+](C)C)cc1)c1ccccc1; InChIKey BPHFBQJMFWCHGH-QPLCGJKRSA-O; KEGG C16544; reaction: NADPH + O2 + H+ + Tamoxifen => H2O + NADP + alpha-Hydroxytamoxifen (rxn11799)
Tamoxifen N-oxide (cpd16359): formula C26H29NO2, charge 0, mass 387.0; SMILES CC/C(=C(\c1ccccc1)c1ccc(OCC[N+](C)(C)[O-])cc1)c1ccccc1; InChIKey YAASNACECBQAFW-QPLCGJKRSA-N; KEGG C16545; reaction: NADPH + O2 + Tamoxifen => H2O + NADP + Tamoxifen N-oxide (rxn11794)
N,N-Didesmethyltamoxifen (cpd16362): formula C24H26NO, charge 1, mass 344.0; SMILES CC/C(=C(\c1ccccc1)c1ccc(OCC[NH3+])cc1)c1ccccc1; InChIKey MCJKBWHDNUSJLW-VHXPQNKSSA-O; KEGG C16548; reaction: N-Desmethyltamoxifen <=> N,N-Didesmethyltamoxifen (rxn11800)
alpha-Hydroxy-N-desmethyltamoxifen (cpd16363): formula C25H28NO2, charge 1, mass 374.0; SMILES C[NH2+]CCOc1ccc(/C(=C(\c2ccccc2)C(C)O)c2ccccc2)cc1; InChIKey GREXPZNIZPCGIV-IZHYLOQSSA-O; KEGG C16549; reaction: NADPH + O2 + H+ + N-Desmethyltamoxifen => H2O + NADP + alpha-Hydroxy-N-desmethyltamoxifen (rxn11802)
Alcophosphamide (cpd16365): formula C7H17Cl2N2O3P, charge 0, mass 278.0; SMILES NP(=O)(OCCCO)N(CCCl)CCCl; InChIKey BZGFIGVSVQRQBJ-UHFFFAOYSA-N; KEGG C16551; reaction: NADH + H+ + Aldophosphamide <=> NAD + Alcophosphamide (rxn11809)
Nornitrogen mustard (cpd16366): formula C4H10Cl2N, charge 1, mass 142.0; SMILES ClCC[NH2+]CCCl; InChIKey TXFLGZOGNOOEFZ-UHFFFAOYSA-O; KEGG C16552; reaction: Nornitrogen mustard => Carboxyphosphamide (rxn11812)
4-Ketoifosfamide (cpd16368): formula C7H13Cl2N2O3P, charge 0, mass 274.0; SMILES O=C1CCOP(=O)(NCCCl)N1CCCl; InChIKey PEZLCTIXHCOEOG-UHFFFAOYSA-N; KEGG C16554; reaction: 4-Hydroxyifosfamide <=> 2 H+ + 4-Ketoifosfamide (rxn11819)
2-Dechloroethylifosfamide (cpd16369): formula C5H12ClN2O2P, charge 0, mass 198.0; SMILES NP1(=O)OCCCN1CCCl; InChIKey ROGLJLJCDSTWBN-UHFFFAOYSA-N; KEGG C16555; reaction: Ifosfamide => 2-Chloroethanal + 2-Dechloroethylifosfamide (rxn11815)
Carboxyifosfamide (cpd16371): formula C7H14Cl2N2O4P, charge -1, mass 291.0; SMILES O=C([O-])CCOP(=O)(NCCCl)NCCCl; InChIKey DNDBVHDNSYHKLI-UHFFFAOYSA-M; KEGG C16557; reaction: Aldoifosfamide => Carboxyifosfamide (rxn11820)
Alcoifosfamide (cpd16372): formula C7H17Cl2N2O3P, charge 0, mass 278.0; SMILES O=P(NCCCl)(NCCCl)OCCCO; InChIKey JOAQXFLTMDRBOD-UHFFFAOYSA-N; KEGG C16558; reaction: Alcoifosfamide => 2 H+ + Aldoifosfamide (rxn11818)
Isophosphamide mustard (cpd16373): formula C4H10Cl2N2O2P, charge -1, mass 219.0; SMILES O=P([O-])(NCCCl)NCCCl; InChIKey BKCJZNIZRWYHBN-UHFFFAOYSA-M; KEGG C16559; reaction: Aldoifosfamide <=> H+ + Propenal + Isophosphamide mustard (rxn11817)